Pathway figure: Negative crosstalk between sugar and SL signaling pathways in the regulation of seed germination
Paper: Decoding the sugar–strigolactone crosstalk: new frontier in plant growth and stress resilience. Yuhui Wang, et al. Hortic Res. 2026 Jan;13(1). PMC12881860, F2

Caption: Negative crosstalk between sugar and SL signaling pathways in the regulation of seed germination. High glucose levels promote abscisic acid (ABA) biosynthesis through the activation of enzymes such as NCEDs (9-cis Epoxycarotenoid Dioxygenase) and the short-chain alcohol dehydrogenase ABA2 (Acid abscisic Deficient2) reinforcing ABI4 (ABA-Insensitive 4)-mediated repression of seed germination. Glucose is sensed through two distinct pathways: the hexokinase (HXK)-dependent pathway, which suppresses cytokinin (CK)-induced ethylene (ET) biosynthesis, and a HXK-independent pathway involving Regulator of G-protein Signaling 1 (RGS1), which promotes ABA synthesis and signaling. In contrast, SLs stimulate seed germination by activating the D14-MAX2-SCF complex, which targets SUPPRESSOR OF MORE AXILLARY GROWTH2-LIKE6, 7 and 8 (SMXLs) ) for degradation. This promotes CK-induced ET biosynthesis and gibberellin (GA) signaling, both of which enhance germination and hypocotyl elongation. In this context, ABA, CK, and ET may act as key converging nodes integrating sugar and SL signaling pathways to finely tune the timing and efficiency of seed germination. The specific identity of the SMXLs involved remains to be clarified. Blue arrows represent activation, red blunt-ended lines indicate repression
